T-box(Thr) regulon
Lactobacillus rhamnosus GG, RegPrecise 3

Biological process: Amino acid metabolism
Effector: Thr-tRNA
Regulator family: RF00230
Regulog: T-box(Thr) - Lactobacillaceae
Regulator type: RNA regulatory element
Size: 1 genes in 1 operons
Method: comparative genomics reconstruction; positions are relative to the first gene's start codon

Regulated operons:
Operon thrS
  Element: GTAACTATCGAAGAC... at -320 (score 55.6)
  thrS (LGG_01754): Threonyl-tRNA synthetase (EC 6.1.1.3)
